Possible Homo sapiens genes, matched automatically to the figure's text: NPR1

Caption: The synthesis of phenylalanine metabolites involved in the disease resistance pathway. Each gene is represented in the wireframe, the red shading represents the up-regulation of the gene, the green represents the down-regulation, and the heat map represents the enrichment level of the gene at four time points, and the redder the color indicates the more enrichment of the gene at that time point
Paper: Combined transcriptome and metabolome analysis of Polygonatum cyrtonema Hua in response to Botrytis deweyae infection. Fuqiang Yin, et al. Front Plant Sci. 2025;16(NA). PMC12339532, F12
Pathway figure: Synthesis of phenylalanine metabolites involved in the disease resistance pathway
